Organism: Shewanellaceae
Source: RegPrecise 3
Regulator type: Transcription factor
Regulation mode: repressor
Genomes: Shewanella denitrificans OS217 (4 genes); Shewanella frigidimarina NCIMB 400 (5 genes); Shewanella baltica OS155 (5 genes); Shewanella woodyi ATCC 51908 (5 genes); Shewanella pealeana ATCC 700345 (5 genes); Shewanella sediminis HAW-EB3 (6 genes); Shewanella halifaxensis HAW-EB4 (5 genes)
Most common sites: TTAATTGAACGTTCAATTAA, TTAATTGAACGTTCAATCAA, TTAATTGAGCGTTCAATTAA, TGGATTGAACGTTCAATTAA, TTAATTGATCGTTCAATTAA

Regulated gene orthologs, most conserved first:
- betI (glycine betaine biosynthesis transcriptional regulator, TetR family): 7 of 7 genomes (Sden_0713, Sfri_1948, Sbal_1323, Swoo_1198, Spea_1009, Ssed_1121, Shal_1059)
- betB (Betaine aldehyde dehydrogenase (EC 1.2.1.8)): 7 of 7 genomes (Sden_0714, Sfri_1947, Sbal_1324, Swoo_1197, Spea_1008, Ssed_1120, Shal_1058)
- betA (Choline dehydrogenase (EC 1.1.99.1)): 7 of 7 genomes (Sden_0715, Sfri_1946, Sbal_1325, Swoo_1196, Spea_1007, Ssed_1119, Shal_1057)
- betT (Predicted choline transporter BetT, BCCT family): 7 of 7 genomes (Sden_0716, Sfri_1945, Sbal_1326, Swoo_1195, Spea_1006, Ssed_1118, Shal_1056)
- Sbal_1327 (Conserved hypothetical protein 2001): 6 of 7 genomes (Sfri_1944, Sbal_1327, Swoo_1194, Spea_1005, Ssed_1117, Shal_1055)
- betT2 (Predicted choline transporter BetT-II, BCCT family): 1 of 7 genomes (Ssed_1773)

Regulog: BetI - Shewanellaceae
Biological process: Osmotic stress response
Effector: Betaine
Regulator family: TetR
